Regulated entity: DHX33
Type: protein
Organism: Homo sapiens
Identifier: Q9H6R0
Protein name: ATP-dependent RNA helicase DHX33

Curated causal relations that act on it:
USP36 (Ubiquitin carboxyl-terminal hydrolase 36) stabilizes DHX33 by deubiquitination.
  Evidence (PMID 29273634; Mus musculus): Loss of the deubiquitinase USP36 destabilizes the RNA helicase DHX33 and causes preimplantation lethality in mice.